Organism: Homo sapiens

Regulation collected from pathway and interaction resources:
[this gene product] ([this gene product]) acts on [this gene product] [CellChatDB; PMID 32694982, 35253643]
ATR (Serine/threonine-protein kinase ATR) acts on [this gene product] [SPIKE; PMID 18077418]
PCDHA10 (Protocadherin alpha-10) activates [this gene product] [SIGNOR; PMID 16697637]
PCDHA2 (Protocadherin alpha-2) activates [this gene product] [SIGNOR; PMID 16697637]
AR (Androgen receptor) regulates transcription of [this gene product] [HTRIdb; PMID 20610535]

Intercellular roles and location: adhesion, cell adhesion, cell surface, cell surface ligand, plasma membrane, plasma membrane transmembrane, receptor, transmembrane

Target: PCDHGA10
Identifier: Q9Y5H3
Protein name: Protocadherin gamma-A10